Relations of Homo sapiens RGS9 in Comparative Toxicogenomics Database, through Pathway Commons
Pathway Commons computed the links between genes from records about chemicals. Many just mean that two genes share a chemical or a treatment in the cited papers.

RGS9 has its expression controlled by NOG [PMID 27188386]; PPARA [PMID 19710929].
RGS9 is affected by 2,3,7,8-tetrachlorodibenzodioxine [PMID 18343893, 22298810]; Aflatoxin B2 alpha [PMID 30157460]; Arsenic [PMID 21291286]; CGP 52608 [PMID 28238834]; N(alpha)-methyl-L-tryptophan [PMID 31054353]; S-(1,2-dichlorovinyl)-L-cysteine [PMID 35811015]; aflatoxin B1 [PMID 27153756]; aldehyde [PMID 25014914]; aristolochic acid A [PMID 33212167]; atrazine [PMID 22378314]; benzo[a]pyrene [PMID 21839799, 27901495, 30453624]; benzo[e]pyrene [PMID 30157460]; butanal [PMID 26079696]; cisplatin [PMID 27392435]; cordycepin [PMID 34858524]; cyclosporin A [PMID 27989131]; dioxygen [PMID 26516004]; dorsomorphin [PMID 27188386]; hydralazine [PMID 17183730]; methapyrilene [PMID 30157460]; nickel sulfate [PMID 22714537]; pentanal [PMID 26079696]; phenobarbital [PMID 19159669]; phenylmercury acetate [PMID 26272509, 27188386]; pirinixic acid [PMID 19710929].
RGS9 is affected by propanal [PMID 26079696]; silicon dioxide [PMID 25895662]; tamoxifen [PMID 15590111]; triclosan [PMID 30510588]; valproic acid [PMID 17183730, 23665938, 28001369, 29154799].
RGS9 is in a complex with RORA.